A drug

## Properties
- Formula: C14H23N3O10
- Exact mass: 393.1383
- Mol weight: 393.35

## Efficacy
- Diagnostic aid

Name of this drug: Pentetic acid (USP/INN)
KEGG drug D05422

## Cross-references
- CAS: 67-43-6
- PubChem: 47207094
- LigandBox: D05422
- NIKKAJI: J2.813D
